Squalene
KEGG compound C00751
Also called: Spinacene; Supraene

## Properties
  Formula: C30H50
  Exact mass: 410.3913
  Mol weight: 410.72

## Reactions
  Presqualene diphosphate + NADPH + H+ <=> Diphosphate + Squalene + NADP+ (R02872, EC 1.3.1.96, 2.5.1.21)
  Squalene + Oxygen + [Reduced NADPH---hemoprotein reductase] <=> (S)-2,3-Epoxysqualene + [Oxidized NADPH---hemoprotein reductase] + H2O (R02874, EC 1.14.14.17)
  Squalene + H2O <=> Tetrahymanol (R02875, EC 4.2.1.123)
  Squalene <=> Hopanoid (R02876)
  2 trans,trans-Farnesyl diphosphate + NADPH + H+ <=> Squalene + 2 Diphosphate + NADP+ (R06223, EC 2.5.1.21)
  Squalene <=> Diploptene (R07322, EC 5.4.99.17)
  Squalene + H2O <=> Diplopterol (R07323, EC 4.2.1.129)
  Squalene <=> Hopane-29-acetate (R08535)
  Squalene <=> Dammara-20,24-diene (R09712, EC 5.4.99.37)
  S-Adenosyl-L-methionine + Squalene <=> S-Adenosyl-L-homocysteine + 3-Methyl-1,2-didehydro-2,3-dihydrosqualene (R10167, EC 2.1.1.262)
  2 S-Adenosyl-L-methionine + Squalene <=> 2 S-Adenosyl-L-homocysteine + 3,22-Dimethyl-1,2,23,24-tetradehydro-2,3,22,23-tetrahydrosqualene (R10169, EC 2.1.1.262)
  Squalene + FAD + H2O <=> Hydroxysqualene + FADH2 (R11401, EC 1.17.8.1)
  Squalene + 2 Ferrocytochrome b5 + Oxygen + 2 H+ <=> (S)-2,3-Epoxysqualene + 2 Ferricytochrome b5 + H2O (R12355, EC 1.14.19.-)

## Pathways
  Steroid biosynthesis (map00100)
  Sesquiterpenoid and triterpenoid biosynthesis (map00909)
  Biosynthesis of various alkaloids (map00996)
  Biosynthesis of various plant secondary metabolites (map00999)
  Biosynthesis of plant secondary metabolites (map01060)
  Biosynthesis of terpenoids and steroids (map01062)
  Biosynthesis of alkaloids derived from terpenoid and polyketide (map01066)
  Biosynthesis of plant hormones (map01070)
  Metabolic pathways (map01100)
  Biosynthesis of secondary metabolites (map01110)

## Modules
  Cholesterol biosynthesis, FPP => cholesterol (M00101)
  Ergocalciferol biosynthesis, FPP => ergosterol/ergocalciferol (M00102)

## Classification
  Lipids > PR  Prenol lipids > PR01 Isoprenoids > PR0106 C30 isoprenoids (triterpenes) > PR010601 Acyclic triterpenoids
  Phytochemical compounds > Terpenoids > Triterpenoids (C30) > Liner triterpenes

## Cross-references
  CAS: 111-02-4
  PubChem: 4013
  ChEBI: 15440
  LIPIDMAPS: LMPR0106010002
  KNApSAcK: C00003755
  PDB-CCD: SQL[PDBj]
  J-GLOBAL: J5.103I
